C1x-C1y:*-C8y:C1y+C5x-C1y+C5x; C1y-C1y:C8y+*-*+O1a:C1x+O2x-C1y+O2x; C8y-C8y:C1y+*-*+C1y:C8x+C8x-C8x+C8x
KEGG reaction class RC01837 (atom-type changes at the reaction centre, the different atoms and the matched atoms)

Substrate-product pairs:
- Naringenin / 2-Hydroxy-2,3-dihydrogenistein
- 6,7,4'-Trihydroxyflavanone / 2,6,7,4'-Tetrahydroxyisoflavanone
- Liquiritigenin / 2,7,4'-Trihydroxyisoflavanone

Reactions:
- Naringenin + Oxygen + [Reduced NADPH---hemoprotein reductase] <=> 2-Hydroxy-2,3-dihydrogenistein + H2O + [Oxidized NADPH---hemoprotein reductase] (R07778)
- 6,7,4'-Trihydroxyflavanone + Oxygen + [Reduced NADPH---hemoprotein reductase] <=> 2,6,7,4'-Tetrahydroxyisoflavanone + H2O + [Oxidized NADPH---hemoprotein reductase] (R07715)
- Liquiritigenin + Oxygen + [Reduced NADPH---hemoprotein reductase] <=> 2,7,4'-Trihydroxyisoflavanone + H2O + [Oxidized NADPH---hemoprotein reductase] (R07777)

Pathways:
- Isoflavonoid biosynthesis (rn00943)
- Metabolic pathways (rn01100)
- Biosynthesis of secondary metabolites (rn01110)

Orthologs:
- 2-hydroxyisoflavanone synthase [EC:1.14.14.87] (K13257)
